f-actin (filamentous actin)
Signalling relations curated in SPIKE. Organism: Homo sapiens.
polymerized actin filaments

- Complex with members: OAS
- Upstream: Actin polymerization activates (+) f-actin, acting on OAS [Case 2011, PMID 22069459]
- Upstream: GSN activates (+) f-actin, acting on ACTG1. an actin binding protein that regulates actin filament dynamics by severing actin filaments, capping filament ends and nucleating filament assembly [Silacci 2004, PMID 15526166]
- Upstream: FLNA activates (+) f-actin by physical interaction, acting on OAS [Garcia 2006, PMID 17469336]
- Upstream: MAPK8 activates (+) f-actin by indirect, acting on Actin [Naydenov 2009, PMID 19502798]
- Downstream: f-actin activates (+) the regulation of nuclear fragmentation by myosin II, acting on MYH9 [Croft 2005, PMID 15657395]
- Downstream: f-actin activates (+) the regulation of membrane blebbing by myosin II by dephosphorylation, acting on MYH9 [Mills 1999, PMID 10459006]
- Downstream: f-actin activates (+) myosin II, acting on MYH9. activates myosin ATPase activity and contractile forces [Clarke 1977, PMID 143236]
- Downstream: f-actin activates (+) cell detachment [Mills 1999, PMID 10459006]
- Downstream: f-actin activates (+) cytosk. stability [Franklin-Tong 2008, PMID 18613816]
- Interacts with: DAPK1 [PMID 9118961, 15002035]; TLN1 [PMID 8937989]